Uridine Diphosphate N-Acetylgalactosamine
Rattus norvegicus, Comparative Toxicogenomics Database, MeSH D014536

Effects on cell and tissue processes:
- [Carticaine affects pyrimidine nucleotide metabolic process] which results in decreased abundance of Uridine Diphosphate N-Acetylgalactosamine, in Schwann Cells, Cell Line, Transformed (PMID 39580065)
- [Lidocaine affects pyrimidine nucleotide metabolic process] which results in decreased abundance of Uridine Diphosphate N-Acetylgalactosamine, in Schwann Cells, Cell Line, Transformed (PMID 39580065)
